Pathway figure: Genome Sequence of the Pea Aphid Acyrthosiphon pisum
Paper: Genome Sequence of the Pea Aphid Acyrthosiphon pisum . . PLoS Biol. 2010 Feb;8(2):e1000313. PMC2826372, F10
Automatic matches of the figure's words to Drosophila melanogaster gene names (unchecked): imd, Rel, Dredd, md, Def, tak, Myd88, sps, dor, TP53INP, Is

Caption: Previously sequenced insect genomes (fly, mosquitoes, honeybee, red flour beetle) have indicated that the immune signaling pathways, including IMD and Toll pathways shown here, are conserved across insects. In Drosophila, response to many Gram-negative bacteria and some Gram-positive bacteria and fungi relies on the IMD pathway. In aphids, missing IMD pathway genes (dashed lines) include those involved in recognition (PGRPs) and signaling (IMD, dFADD, Dredd, REL). Genes encoding antimicrobial peptides common in other insects, including defensins and cecropins, are also missing. In contrast, we found putative homologs for all genes central to the Toll signaling pathway, which is key to response to bacteria, fungi, and other microbes in Drosophila.
